SynGO synapse annotation of Nptx2
Organism: Rattus norvegicus
Type: Gene Ontology causal activity model
Rationale: Narp, a secreted protein, accumulates at the surface of excitatory synapses on live labelled cultured neurons (Fig. 3). In immuno-EM, Narp1 labeling is predominant within the synaptic cleft (Fig. 6). Its localization to the postsynaptic specialization membrane is in agreement with the interaction of Narp with the extracellular domains of heterologously expressed GluA1/2/3 and its formation of a complex with GluA1 in the brain (Fig. 7, 8). 19/3/2018 Pim - Fig.6: "Gold particles were also frequently observed in the synaptic cleft.". Experimental description: Methods: "Membrane preparations (P2) were prepared from 4- to 6-week-old rat hippocampus". "Cultures of postnatal rat spinal cord neurons (...) were prepared." 8/3/2017 Pim: -Species of My-NARP construct not stated in paper. Data on rat materials is sufficient for annotation, so rat species is approved for annotation. - Narp overexpression construct is of rat species (see info in ticket #312)

Annotated activities:
1. activity of Nptx2 [cell-based assay, confocal microscopy, direct assay, electron microscopy, immunodetection assay, over expression analysis: PMID 10399937]
   occurs in: synaptic cleft (part of glutamatergic synapse (part of spinal cord)) [PMID 10399937]

2. activity of Nptx2 [cell-based assay, confocal microscopy, direct assay, electron microscopy, immunodetection assay, over expression analysis: PMID 10399937]
   occurs in: synaptic cleft (part of glutamatergic synapse (part of hippocampal formation)) [PMID 10399937]

Gene products: Nptx2